Thermodynamics of the reactions of gluconate 2-dehydrogenase (EC 1.1.99.3), NIST TECRDB

D-gluconate(aq) + NADP(aq) = 2-oxo-D-gluconate(aq) + NADPH(aq)
  De Ley J.; Defloor J.; Biochim. Biophys. Acta; 33 47 (1959). Method: spectrophotometry. Buffer: phosphate and (Tris + HCl).
  - K' 0.00082, T 293.15 K, pH 7.12, rating B
  - K' 0.0113, T 293.15 K, pH 8.31, rating B
  - K' 0.000474, T 293.15 K, pH 6.98, rating B
  - K' 0.00299, T 293.15 K, pH 7.79, rating B
  - K' 0.00339, T 293.15 K, pH 7.89, rating B
  - K' 0.0128, T 293.15 K, pH 8.25, rating B
  - K' 0.0116, T 293.15 K, pH 8.36, rating B
  - K' 0.000723, T 293.15 K, pH 7.03, rating B
  - K' 0.000922, T 293.15 K, pH 7.39, rating B
  - K' 0.00337, T 293.15 K, pH 7.86, rating B
  - K' 0.000637, T 293.15 K, pH 7.24, rating B